Transcription factor: TBX10 (T-box transcription factor 10)
Species: Homo sapiens
Database: CollecTRI
Content: signed transcription factor to target gene interactions collected from curated and text-mined resources

Targets with no sign in the literature, counted as activated by default (5):
- MRGPRF (MAS related GPR family member F): ExTRI; PMID 17301127
- PAM (peptidylglycine alpha-amidating monooxygenase): ExTRI; PMID 18584290
- TNFRSF6B (TNF receptor superfamily member 6b): ExTRI; PMID 17301127
- TP53 (tumor protein p53): ExTRI; PMID 16230375
- VCAM1 (vascular cell adhesion molecule 1): ExTRI; PMID 15661928
